SRF: innate immunity interactions
Curated in InnateDB. Organism: Homo sapiens.

- NFATC3 physically associates with SRF (physical association). anti bait coimmunoprecipitation, epithelial cell, embryonic kidney cell line, PMID 15857835